Category: Brain Acid-soluble Protein Channel (BASP1 Channel)
Organism: Homo sapiens
Source: TCDB, family

Members (2):
1. BASP1, GAP43